# Sulfotransferase 1A1 (gene SULT1A1, UniProt P50227, BMDBP00376)

Organism: Bos taurus
Type: enzyme
EC: 2.8.2.1
General function: Involved in aryl sulfotransferase activity
Specific function: Sulfotransferase that utilizes 3'-phospho-5'-adenylyl sulfate (PAPS) as sulfonate donor to catalyze the sulfate conjugation of catecholamines, phenolic drugs and neurotransmitters. Has also estrogen sulfotransferase activity. responsible for the sulfonation and activation of minoxidil. Is Mediates the metabolic activation of carcinogenic N-hydroxyarylamines to DNA binding products and could so participate as modulating factor of cancer risk (By similarity).

## Reactions
Phosphoadenosine phosphosulfate + Phenol => Adenosine 3',5'-diphosphate + Phenol sulphate
Phosphoadenosine phosphosulfate + Dehydroepiandrosterone => Adenosine 3',5'-diphosphate + DHEA sulfate

## Associated metabolites
Adenosine 3',5'-diphosphate; Phosphoadenosine phosphosulfate